Interaction between a target mRNA and small single-stranded oligonucleotides
RNA therapeutics in kidney diseases: prospects and current status. Francesco Paolo Schena, et al. Clin Kidney J. 2025 Aug;18(8). PMC12314272, F1

Interaction between a target mRNA and small single-stranded oligonucleotides. miRNA, siRNA, piRNA and ASO are small single-stranded oligonucleotides, both endogenous and exogenous, with a crucial role in gene expression regulation. They are able to bind to a target mRNA and induce gene silencing via mRNA cleavage or inhibition of translation. miRNA, siRNA and piRNA are part of the RNA interference pathway and are produced in the nucleus of cells and then undergoes different maturation steps. On the contrary, ASO is a synthetic oligonucleotide with the same role in gene silencing of the cellular ones
